# Foxo1 (forkhead box O1)

Organism: Rattus norvegicus
Source: PhosphoSitePlus regulatory sites

Modified sites with a known effect (3):
- S206 phosphorylation: SSAGWKNsIRHNLSL | domain Forkhead | function: molecular association, regulation; intracellular localization | process: apoptosis, induced | protein binding: 14-3-3 beta (disrupted) | note: total 14-3-3 proteins | PMID 19221179
- S250 phosphorylation: SPRRRAAsMDNNSKF | function: protein degradation; ubiquitination; intracellular localization | process: apoptosis, induced; signaling pathway regulation | note: regulates PHLPP1/FoxO1?Mdm2 pathway | PMID 34057658
- S313 phosphorylation: TFRPRTSsNASTISG | function: molecular association, regulation; acetylation; intracellular localization | process: transcription, induced | other binding: DNA (disrupted) | note: H4 acetylation | PMID 33560565

Protein type: DNA-binding; Nuclear receptor co-regulator; Oncoprotein; Transcription factor
UniProt: G3V7R4
